IL2
Type: protein
Organism: Homo sapiens
Identifier: P60568
Protein name: Interleukin-2

Curated causal relations that act on it:
1. NFATC1 (Nuclear factor of activated T-cells, cytoplasmic 1) increases the expression of IL2 by transcriptional regulation.
  Evidence (PMID 10022916; Homo sapiens): Together, our results demonstrate that dnNFAT inhibits the production of IL-2. Thus, the NFAT transcription factor contributes to the regulation of IL-2 gene expression and therefore plays a critical role in the initiation of immune responses.
2. CREM (cAMP-responsive element modulator) represses the expression of IL2 by transcriptional regulation.
  Evidence (PMID 12626549; Homo sapiens, T-lymphocyte): In this study we show that CREM is transcriptionally induced in T cells following stimulation through CD3 and CD28, binds to the IL-2 promoter in vivo, and suppresses IL-2 production.
3. TBX21 (T-box transcription factor TBX21) represses the expression of IL2 by transcriptional regulation.
  Evidence (PMID 10761931; Mus musculus, EL-4 cell): T-bet Transactivates the IFNγ Gene and Represses the IL-2 Gene in EL4 Cells